A drug group

Class
* Antidiabetic agent
* DG01508  Sulfonylurea receptor agonist
* DG02044  Hypoglycemic agent

The drug group described above: Sulfonylurea
KEGG drug group DG01734

Members
* D00336  Glyburide (USP); Glibenclamide (JP19/INN)  <JP/US>
* D00271  Chlorpropamide (JP19/USP/INN)
* Tolbutamide
* D00380  Tolbutamide (JAN/USP/INN)
* D06177  Tolbutamide sodium, sterile
* D02427  Glibornuride (USAN/INN)
* D00379  Tolazamide (JAN/USP/INN)
* D02425  Carbutamide (INN)
* D00335  Glipizide (USP/INN)  <US>
* D02430  Gliquidone (INN)
* D01599  Gliclazide (JP19/INN)  <JP>
* D07117  Metahexamide (INN)
* D07118  Glisoxepide (INN)
* D00593  Glimepiride (JP19/USP/INN)  <JP/US>
* D00219  Acetohexamide (JP19/USP/INN)
* D01799  Glyclopyramide (JAN/INN)
* D02426  Glycyclamide (INN)
* D02428  Glisentide (INN)
* D02429  Glisolamide (INN)
* D04322  Gliamilide (USAN/INN)
* D04354  Glyhexamide (USAN/INN)
* D04355  Glyoctamide (USAN/INN)
* D04356  Glyparamide (USAN)
* D06186  Tolpyrramide (USAN/INN)

Comment
* ATC code: A10BB
